Pyridoxine 5'-phosphate biosynthesis in Bordetella pertussis (strain Tohama I / ATCC BAA-589 / NCTC 13251)

Class: Cofactor biosynthesis

Sub-pathway: pyridoxine 5'-phosphate from D-erythrose 4-phosphate
Step 3 of 5: Phosphoserine aminotransferase, gene serC (BP0945), UniProt Q7VZG4, EC 2.6.1.52
  O-phospho-L-serine + 2-oxoglutarate = 3-phosphooxypyruvate + L-glutamate [RHEA:14329]
  4-(phosphooxy)-L-threonine + 2-oxoglutarate = (R)-3-hydroxy-2-oxo-4-phosphooxybutanoate + L-glutamate [RHEA:16573]
  Cofactors: pyridoxal 5'-phosphate
  Location: Cytoplasm
  Function: Catalyzes the reversible conversion of 3-phosphohydroxypyruvate to phosphoserine and of 3-hydroxy-2-oxo-4-phosphonooxybutanoate to phosphohydroxythreonine.
  Evidence for the pathway: by sequence model
Step 5 of 5: Pyridoxine 5'-phosphate synthase, gene pdxJ (BP2078), UniProt Q7VWW0, EC 2.6.99.2
  3-amino-2-oxopropyl phosphate + 1-deoxy-D-xylulose 5-phosphate = pyridoxine 5'-phosphate + phosphate + 2 H2O + H(+) [RHEA:15265]
  Location: Cytoplasm
  Function: Catalyzes the complicated ring closure reaction between the two acyclic compounds 1-deoxy-D-xylulose-5-phosphate (DXP) and 3-amino-2-oxopropyl phosphate (1-amino-acetone-3-phosphate or AAP) to form pyridoxine 5'-phosphate (PNP) and inorganic phosphate.
  Evidence for the pathway: by sequence model
